Regulon: MetJ regulon
Organism: Shewanella woodyi ATCC 51908
Source: RegPrecise 3
Regulator type: Transcription factor
Regulation mode: repressor
Size: 13 genes in 11 operons
Method: comparative genomics reconstruction; positions are relative to the first gene's start codon
Biological process: Methionine biosynthesis; Methionine metabolism
Effector: S-adenosylmethionine
Regulator family: MetJ
Regulator locus tag: Swoo_0621
Regulog: MetJ - Shewanellaceae

Regulated operons:
- metT. Sites: AGAAGTAA-(0)-AAACATCT at -191 (score 5.6); AAACATCT-(0)-AGACGTCT at -183 (score 7.1). Genes: metT (Swoo_3871): Methionine transporter MetT, NhaC antiporter family.
- metB-metL. Sites: GGACGTCT-(0)-AAACGTCT at -124 (score 7); AGACGTCC-(0)-AGACATCT at -72 (score 7.2). Genes: metB (Swoo_0622): Cystathionine gamma-synthase (EC 2.5.1.48); metL (Swoo_0623): Aspartokinase (EC 2.7.2.4) / Homoserine dehydrogenase (EC 1.1.1.3).
- COG3126-metA. Sites: GGACATAT-(0)-AGACATCC at -50 (score 6.2); AGACATCC-(0)-AGAAGTCT at -42 (score 6.7); AGAAGTCT-(0)-TGATGTAT at -34 (score 5.6). Genes: COG3126 (Swoo_3205): Lipoprotein-related protein; metA (Swoo_3204): Homoserine O-succinyltransferase (EC 2.3.1.46).
- metK. Sites: AGCCGTCT-(0)-AGATGTAA at -145 (score 5.9); AGATGTAA-(0)-ATACTTCT at -137 (score 5.2). Genes: metK (Swoo_0875): S-adenosylmethionine synthetase (EC 2.5.1.6).
- metY. Sites: AAACATCC-(0)-AAATGGTT at -95 (score 5.1); AGACATCT-(0)-AGATGGCC at -61 (score 6.2). Genes: metY (Swoo_3427): O-acetylhomoserine sulfhydrylase (EC 2.5.1.49) / O-succinylhomoserine sulfhydrylase (EC 2.5.1.48).
- metR. Sites: GGGCGTCT-(0)-GGACGTCT at -108 (score 6.3); GGACGTCT-(0)-AGATGTAT at -100 (score 6.6). Genes: metR (Swoo_3732): Homocysteine-responsive transcriptional regulator of methionine metabolism, LysR family.
- metH. Sites: GGACGTCT-(0)-ATACGTAT at -163 (score 6.3); ATACGTAT-(0)-AAACATCC at -155 (score 5.8). Genes: metH (Swoo_4088): 5-methyltetrahydrofolate--homocysteine methyltransferase (EC 2.1.1.13).
- metF. Sites: GGATGTAT-(0)-AGACGTCC at -92 (score 6.3); AGACGTCC-(0)-AAACGTCT at -84 (score 7.1). Genes: metF (Swoo_0624): 5,10-methylenetetrahydrofolate reductase (EC 1.5.1.20).
- metJ. Sites: AGATGTCT-(0)-GGACGTCT at -176 (score 7); GGACGTCT-(0)-AAATGTAC at -168 (score 6); AGACGTTT-(0)-AGACGTCC at -124 (score 7); AGACGTCC-(0)-GAACATAT at -116 (score 6.1). Genes: metJ (Swoo_0621): S-adenosylmethionine-responsive transcriptional repressor MetJ.
- msrA. Sites: AGACATCC-(0)-GGACGGCT at -73 (score 6.2); GGACGGCT-(0)-AAACGGCC at -65 (score 5.5). Genes: msrA (Swoo_2276): Peptide methionine sulfoxide reductase MsrA (EC 1.8.4.11).
- metC. Sites: AGCCGTTT-(0)-AGATGTTA at -61 (score 5.4); AGATGTTA-(0)-AGATGGCT at -53 (score 5.3). Genes: metC (Swoo_2120): Cystathionine beta-lyase (EC 4.4.1.8).
